Dual pathways of cellular senescence determined by p53 status and corresponding therapeutic strategies
Therapy-Induced Senescence (TIS) and SASP: The p53-Mediated Interplay in Cancer Progression and Treatment. Chang Hoon Lee, et al. Int J Mol Sci. 2026 Jan;27(1). PMC12785286, F1

The dual pathways of cellular senescence determined by p53 status and corresponding therapeutic strategies. (A) p53 as a determinant switch in senescence. Upon stress signals such as chemotherapy, radiation, or oncogene activation, p53 directs the cell fate. Blue arrows indicate Path 1 (Functional/WT p53), leading to canonical senescence and stable cell cycle arrest. Red arrows indicate Path 2 (Mutant/Null p53), which initiates irregular or malignant senescence characterized by unstable genomic integrity and escape mechanisms. (B) Phenotypic and microenvironmental consequences of distinct senescence pathways. Path 1 (Blue) involves the secretion of acute/immunogenic senescence-associated secretory phenotype (SASP) factors like TGF-β and IL-6, promoting immune clearance by NK/T cells, although chronic persistence may promote tumor growth. Path 2 (Red) results in the formation of enlarged polyploid therapy-resistant senescent cells that secrete malignant SASP factors (driven by MMPs and NF-κB hyperactivation). This fosters an immunosuppressive environment (MDSC recruitment), metastasis, and the generation of stem-like progeny as an escape mechanism. (C) Therapeutic strategies targeting specific pathways. Interventions for Path 1 focus on maximizing WT p53 activity using MDM2 inhibitors (Nutlins) or accelerating immune clearance via immunotherapy (PD-1/PD-L1 blockades). Strategies for Path 2 (Mutant p53/Escape) exploit specific vulnerabilities through synthetic lethality (e.g., KDM4C or DNA2 inhibitors), a one-two punch approach (therapy-induced senescence followed by senolytics like PROTACs or BCL-xL inhibitors), or by targeting metabolic vulnerabilities (SLC7A11) with ferroptosis inducers

Automatic matches of the figure's words to Homo sapiens gene names (unchecked): IL6, MDM2, DNA2, KDM4C, SLC7A11
